# RAF1-RAS complex, EGF induced

Organism: Homo sapiens

## Subunits
RAF proto-oncogene serine/threonine-protein kinase (RAF1, UniProt P04049), EC 2.7.11.1. Involved in the transduction of mitogenic signals from the cell membrane to the nucleus. Part of the Ras-dependent signaling pathway from receptors to the nucleus. Protects cells from apoptosis mediated by STK3
GTPase KRas (KRAS, UniProt P01116). Ras proteins bind GDP/GTP and possess intrinsic GTPase activity

## Reactions it takes part in
CIN85-CBL-SH3GL2-EGFR complex, EGF stimulated <=> RAF1-RAS complex, EGF induced; catalysed by SRC-PRKCD-CDCP1 complex